Caption: Biosynthesis of maize dolabralexins. Shown is a proposed biosynthetic pathway of dolabralexins through the sequential activity of ZmAN2, ZmKSL4, and ZmCYP71Z16.
Paper: Discovery, Biosynthesis and Stress-Related Accumulation of Dolabradiene-Derived Defenses in Maize. Sibongile Mafu, et al. Plant Physiol. 2018 Apr;176(4):2677-2690. PMC5884620, Figure 8
Pathway figure: Biosynthesis of maize dolabralexins
